An enzyme

Reaction:
* Cleavage of the Met135!Lys bond in insulin-like growth factor binding protein (IGFBP)-4, and the Ser143!Lys bond in IGFBP-5

Name of this enzyme: pappalysin-1
EC 3.4.24.79
Class: Hydrolases > Acting on peptide bonds (peptidases) > Metalloendopeptidases
Also called: insulin-like growth factor binding protein-4 protease; pregnancy-associated plasma protein-A

Comment:
* A 400-kDa disulfide-linked dimer. Circulates in human pregnancy mainly as a complex with the proform of eosinophil major basic protein, which acts as an inhibitor of the peptidase. The rate of hydrolysis of IGFBP-4 is increased about 20-fold by the presence of insulin-like growth factor (IGF), whereas that of IGFBP-5 is decreased about two-fold. In peptidase family M43.

Orthologs:
* pappalysin-1 (PAPPA, K07762): human PAPPA

History:
* EC 3.4.24.79 created 2003

References:
* Lawrence JB et al. The insulin-like growth factor (IGF)-dependent IGF binding protein-4 protease secreted by human fibroblasts is pregnancy-associated plasma protein-A. Proc Natl Acad Sci U S A 96:3149-53 (1999) PMID:10077652
* Chen BK et al. Molecular regulation of the IGF-binding protein-4 protease system in human fibroblasts: identification of a novel inducible inhibitor. Endocrinology 143:1199-205 (2002) PMID:11897673
